Curated lipid reactions of one Homo sapiens enzyme (SwissLipids):

- UDP-alpha-D-galactose + N-acetyl-beta-D-glucosaminyl-(1->3)-beta-D-galactosyl-(1->4)-beta-D-glucosyl-(11)-ceramide => H+ + UDP + beta-D-galactosyl-(1->4)-N-acetyl-beta-D-glucosaminyl-(1->3)-beta-D-galactosyl-(1->4)-beta-D-glucosyl-(11)-ceramide [RHEA:31500]

The entry described above is B4GALT4 (Beta-1,4-galactosyltransferase 4, O60513), Homo sapiens.